4-toluenesulfonate degradation II

Organisms with evidence: Alcaligenes sp. O-1
Source: MetaCyc

Identifier: PWY-5165
Pathway class: 4-Toluenesulfonate Degradation
Expected taxonomic range: Pseudomonadota
References: PMID 9990724, 8075807

Summary:
Alcaligenes sp. O-1 can utilize three sulfonated aromatic compounds as sole sources of carbon and energy. 4-toluenesulfonate (TS) and benzenesulfonate (BS) are desulfonated by the same enzyme system, the benzenesulfonate dioxygenase system / 4-toluenesulfonate dioxygenase system (B/TSDOS). Another enzyme system, 2-aminobenzenesulfonate dioxygenase system / orthanilate dioxygenase system, can also desulfonate both TS and BS. The desulfonated products then undergo meta-ring cleavage reactions. The cleavage product of 4-methylcatechol is not shown as it is unknown whether a 1,6- or a 2,3-cleavage occurs [PMID 8075807, 9990724].

Steps:
1. 4-toluenesulfonate + NADH + oxygen => sulfite + 4-methylcatechol + NAD+ (EC 1.14.12.-; TSDOSALCAL-RXN)
   enzyme: 4-toluenesulfonate dioxygenase system, gene not recorded (protein benzenesulfonate dioxygenase system, oxygenase component + benzenesulfonate dioxygenase system, reductase component)
   enzyme: 4-toluenesulfonate,NADH:oxygen oxidoreductase (2,3-hydroxylating, 4-methylcatechol-forming), gene not recorded (protein orthanilate dioxygenase system, reductase component + orthanilate dioxygenase system, oxygenase component)
